An enzyme

[Reactions in KEGG]
Stemmadenine + NADP+ <=> 17-Dehydrostemmadenine + NADPH + H+ (R13349)

[Pathways]
Indole alkaloid biosynthesis (map00901)
Metabolic pathways (map01100)
Biosynthesis of secondary metabolites (map01110)

This enzyme is 17-dehydrostemmadenine reductase.
EC 1.1.1.439
Also called: Redox2

[Orthologs]
17-dehydrostemmadenine reductase (REDOX2, K27790)
